Galactose metabolism in Streptococcus salivarius

Class: Carbohydrate metabolism

Member: Galactose-1-phosphate uridylyltransferase, gene galT, UniProt Q8VS92, EC 2.7.7.12
  alpha-D-galactose 1-phosphate + UDP-alpha-D-glucose = alpha-D-glucose 1-phosphate + UDP-alpha-D-galactose [RHEA:13989]
  Location: Cytoplasm
  Evidence for the pathway: by sequence model
